beta-D-Glc-(1->6)-beta-D-Glc-(1->6)-beta-D-Glc-(1->4)-6-O-acetyl-beta-D-Glc-(1->4)-beta-D-Glc-(1->3)-alpha-D-Gal-PP-Und (cpd47334) in ModelSEED biochemistry

formula C93H152O38P2, charge -2, mass 1940.148; SMILES C/C=C(/C)CC/C=C(/C)CC/C=C(/C)CC/C=C(/C)CC/C=C(/C)CC/C=C(/C)CC/C=C(/C)CC/C=C(/C)CC/C=C(\C)CC/C=C(\C)CC/C=C(\C)COP(=O)([O-])OP(=O)([O-])O[C@H]1O[C@H](CO)[C@H](O)[C@H](O[C@@H]2O[C@H](CO)[C@@H](O[C@@H]3O[C@H](COC(C)=O)[C@@H](O[C@@H]4O[C@H](CO[C@@H]5O[C@H](CO[C@@H]6O[C@H](CO)[C@@H](O)[C@H](O)[C@H]6O)[C@@H](O)[C@H](O)[C@H]5O)[C@@H](O)[C@H](O)[C@H]4O)[C@H](O)[C@H]3O)[C@H](O)[C@H]2O)[C@H]1O; InChIKey KQUDRIOMTLLUOJ-UOIHPKEDSA-L

Synonyms: (glucosyl)3-acetylglucosyl-glucosyl-galactosyl-diphosphoundecaprenol; beta-D-glucosyl-(1->6)-beta-D-glucosyl-(1->6)-beta-D-glucosyl-(1->4)-6-O-acetyl-beta-D-glucosyl-(1->4)-beta-D-glucosyl-(1->3)-alpha-D-galactosyl-diphosphoundecaprenol

MetaCyc CPD-23228

Formed in:
- UDP-glucose + beta-D-Glc-(1->6)-beta-D-Glc-(1->4)-6-O-acetyl-beta-D-Glc-(1->4)-beta-D-Glc-(1->3)-alpha-D-Gal-diphosphoundecaprenol <=> UDP + H+ + beta-D-Glc-(1->6)-beta-D-Glc-(1->6)-beta-D-Glc-(1->4)-6-O-acetyl-beta-D-Glc-(1->4)-beta-D-Glc-(1->3)-alpha-D-Gal-PP-Und (rxn59457)
Consumed in:
- UDP-glucose + beta-D-Glc-(1->6)-beta-D-Glc-(1->6)-beta-D-Glc-(1->4)-6-O-acetyl-beta-D-Glc-(1->4)-beta-D-Glc-(1->3)-alpha-D-Gal-PP-Und <=> UDP + H+ + beta-D-Glc-(1->3)-beta-D-Glc-(1->6)-beta-D-Glc-(1->6)-beta-D-Glc-(1->4)-6-O-acetyl-beta-D-Glc-(1->4)-beta-D-Glc-(1->3)-alpha-D-Gal-PP-Und (rxn60233)